D-galactonate degradation in Escherichia coli O1:K1 / APEC

Class: Carbohydrate acid metabolism

Sub-pathway: D-glyceraldehyde 3-phosphate and pyruvate from D-galactonate
Step 1 of 3: D-galactonate dehydratase, gene dgoD (Ecok1_36730), UniProt A1AHM7, EC 4.2.1.6
  D-galactonate = 2-dehydro-3-deoxy-D-galactonate + H2O [RHEA:18649]
  Cofactors: Mg(2+)
  Function: Catalyzes the dehydration of D-galactonate to 2-keto-3-deoxy-D-galactonate.
  Evidence for the pathway: by sequence model
